Adenosine Triphosphate
unidentified dogfish, Comparative Toxicogenomics Database, MeSH D000255

Effects on cell and tissue processes:
- Adenosine Triphosphate affects the reaction [Cadmium results in decreased phosphatase activity], in Salt Gland (PMID 8393220)
